# aldosterone
Type: small molecule
Organism: Homo sapiens
Identifier: CHEBI:27584

Targets:
aldosterone (small molecule) up-regulates the activity of NR3C2 by chemical activation. PMID 8282004